CATSPER4
Organism: Homo sapiens
Protein name: Cation channel sperm-associated protein 4

Ligands in cell-cell communication lists:
1. Progesterone: listed by MetaLinksDB; metabolite activation
2. Prostaglandin E1: listed by MetaLinksDB; metabolite activation
3. Prostaglandin E2: listed by MetaLinksDB; metabolite activation
4. Prostaglandin F1a: listed by MetaLinksDB; metabolite activation